Decreased testosterone synthesis leading to increased nipple retention (NR) in male (rodent) offspring
Adverse outcome pathway 575, AOP-Wiki. Short name: Decreased testosterone synthesis leading to nipple retention

Abstract:
This AOP links decreased intratesticular testosterone levels during fetal development with nipple/areola retention (NR) in male rodent offspring. NR, measured around 2 weeks postpartum, is a marker for disrupted masculinization of male offspring, with data primarily from laboratory mice and rats.
Testosterone is one of the two main steroid sex hormones essential for male reproductive development. Testosterone is primarily, but not exclusively, produced in the testes and then secreted into the circulation. In peripheral reproductive tissues, testosterone is either converted to dihydrotestosterone (DHT) or directly activates the androgen receptor (AR). AR is a nuclear receptor involved in the transcriptional regulation of various target genes during development and adulthood across species. AR signalling is necessary for normal masculinization of the developing fetus, and AR action in male rodents signals the nipple anlagen to regress, leaving males with no nipples.
This AOP delineates the evidence that decreasing testicular testosterone production lowers circulating testosterone levels and consequently AR activation, thereby causing retention of nipples in male rodents. In this AOP, the first KE is not considered an MIE, as testicular testosterone production can be obstructed by various mechanisms (Miller & Auchus, 2011). Moreover, the AOP does not discriminate whether the reduction in AR activation is due to a direct lack of testosterone binding AR or due to decreased conversion of testosterone to DHT, as there is not sufficient information on this distinction. Downstream of a reduction in AR activation, the molecular mechanisms of NR are unclear, highlighting a knowledge gap in this AOP and potential for further development.
The confidence in KER-3486 (‘Decrease, circulating testosterone levels’ leads to ‘Increase, nipple retention’) is moderate due to the limited empirical evidence available. The confidence in each of the remaining KERs comprising the AOP is judged as high, with both high biological plausibility and high confidence in empirical evidence. The mechanistic link between KE-286 (‘altered, transcription of genes by AR’) and AO-1786 (‘increase, nipple retention’) is not established, but given the high confidence in the KERs, the overall confidence in the AOP is judged as high.
The AOP supports the regulatory application of NR as a measure of endocrine disruption relevant for human health and the use of NR as an indicator of anti-androgenicity in environmentally relevant species. Even though NR cannot be directly translated to a human endpoint, the AOP is considered human relevant since NR is a clear readout of reduced androgen action and fetal masculinization during development and is considered an ‘adverse outcome’ in OECD test guidelines (TG 443, TG 421, TG 422). The AOP also holds utility for informing on anti-androgenicity more generally, as this modality is highly relevant across mammalian species.

Events in order:
1. Key event: Decrease, intratesticular testosterone levels [organ level]
2. Key event: Decrease, circulating testosterone levels [tissue level]
3. Key event: Decrease, androgen receptor activation [tissue level]
4. Key event: Altered, Transcription of genes by the androgen receptor [tissue level]
5. Adverse outcome: Nipple retention (NR), increased [individual level]

Causal links:
- Decrease, intratesticular testosterone levels -> Decrease, circulating testosterone levels (adjacent, evidence high)
- Decrease, circulating testosterone levels -> Decrease, androgen receptor activation (adjacent, evidence high)
- Decrease, androgen receptor activation -> Altered, Transcription of genes by the androgen receptor (adjacent, evidence high)
- Decrease, intratesticular testosterone levels -> Nipple retention (NR), increased (non-adjacent, evidence high)
- Decrease, circulating testosterone levels -> Nipple retention (NR), increased (non-adjacent, evidence moderate)
- Decrease, androgen receptor activation -> Nipple retention (NR), increased (non-adjacent, evidence high)

Prototypical stressors: Dibutyl phthalate (CAS 84-74-2); Di(2-ethylhexyl) phthalate (CAS 117-81-7)

Taxa (evidence): rat (high), mouse (low)
Life stages: Foetal (high)
Sex: Male (high)

Background:
This AOP is a part of an AOP network for reduced AR activation leading to increased NR in male offspring. The other AOPs in this network are AOP-344 (‘Androgen receptor antagonism leading to increased nipple retention (NR) in male (rodent) offspring’) and AOP 576 (‘5α-reductase inhibition leading to increased nipple retention (NR) in male (rodent) offspring’). The purpose of the AOP network is to organize the well-established evidence for anti-androgenic mechanisms-of-action leading to increased NR. It can be used in the identification and assessment of endocrine disruptors and to inform predictive toxicology, identification of knowledge gaps for investigation and method development.
This work received funding from the European Food and Safety Authority (EFSA) under Grant agreement no. GP/EFSA/PREV/2022/01.

Development strategy:
The OECD AOP Developer’s Handbook v2.7was followed alongside pragmatic approaches (Svingen et al., 2021).
The adverse outcome, AO 1786: Increase nipple retention, was originally developed in (Pedersen et al., 2022).
Some upstream KEs and KERs were developed in Draskau et al., 2024 as part of an anti-androgenic network, using mainly key review publications, since it was considered canonical knowledge. This included KE 1690: Decrease, circulating testosterone levels; KE 1614: Decrease, AR activation and KE 286: Altered transcription of genes by the AR as well as the connecting KERs, KER 2131: Decrease, circulating testosterone levels leads to decrease, AR activation and KER 2124: Decrease, AR activation leads to altered transcription of genes by AR (Draskau et al., 2024).
KE 2298 (Decrease, intratesticular testosterone levels) and KER 3448, connecting this to KE 1690 (Decrease, intratesticular testosterone levels leads to decrease, circulation testosterone levels) were added as part of an AOP network, ultimately leading to the AO decreased anogenital distance (Svingen et al., 2025). This was done to discriminate between the large difference in testosterone levels between the testes and in circulation (Coviello et al., 2004). As for other upstream KEs and KERs, this was considered canonical knowledge, and the KE and KER were developed using mainly key review publications (Draskau et al., 2024).
The non-adjacent KERs 3487, 3486, and 3348 linking reduced decreased intratesticular testosterone, circulating testosterone, and AR activation with increased NR, respectively, were developed using a systematic weight-of-evidence approach, following the methodology outlined in (Holmer et al., 2024). Publications were retrieved by literature searches in PubMed and Web of Science and extensive screening using pre-defined inclusion and exclusion criteria. Evaluation of methodological reliability of in vivo animal studies was performed using the Science in Risk Assessment and Policy (SciRAP) online tool. For KERs 3487 and 3486 regarding testosterone levels, publications were included if there was a decrease in fetal testosterone levels and NR was assessed in male offspring. For KER 3348, there are currently no in vivo methods to measure AR activation in mammals, and instead, six chemicals with known anti-androgenic mechanisms-of-action were chosen for the empirical evidence for this KER.
The rationale for the inclusion of KEs and KERs in the upstream anti-androgenic network is detailed in (Draskau et al., 2024). The link between the upstream network, more specifically KE-286 (‘altered, transcription of genes by AR’), and AO-1786 (‘increase, nipple retention’) likely contains a tissue-specific KE that has not been developed, as sufficient evidence is not yet available. Thus, for now, the most evidence for the link between the upstream anti-androgenic network and increased nipple retention is captured by KERs 3348, 3486 and 3487.

Regulatory relevance (Nipple retention (NR), increased):
NR is recognized by the OECD as a relevant measure for anti-androgenic effects and is mandatory in the test guidelines Extended One Generation Reproductive Toxicity Study, TG 443 (OECD, 2018) and the two screening studies for reproductive toxicity, TGs 421/422 (OECD, 2016a, 2016b). The endpoint is also described in the guidance documents 43 (OECD, 2008) and 151 (OECD, 2013). Furthermore, NR data can be used in chemical risk assessment for setting the No Observed Adverse Effect Level (NOAEL) as stated in the OECD guidance document 151 (OECD, 2013): “A statistically significant change in nipple retention should be evaluated similarly to an effect on AGD as both endpoints indicate an adverse effect of exposure and should be considered in setting a NOAEL”.

Domain of applicability:
The upstream part of the AOP has a broad applicability domain, but the downstream KERs 3487 (‘Decrease, intratesticular testosterone levels leads to increase, nipple retention’), 3486 (‘Decrease, circulating testosterone levels leads to increase, nipple retention’), and 3348 (‘Decrease AR activation leads to increase, nipple retention’) are considered only directly applicable to male rodents (current evidence stems primarily from laboratory rats and mice) during fetal life, restricting the taxonomic applicability of the AOP. Although NR has primarily been investigated in rats and mice, it is biologically plausible that the AOP is applicable to other rodent species. The process of retention of nipples by disruption of androgen programming happens in the fetal life stage, but the AO is detected postnatally. Specifically, the MPW (~gestational days (GD) 16-20 in rat, presumably gestational weeks (GW) 8-14 in humans) is the primary fetal window of applicability, but effects outside of this window in fetal life, after androgen production has started, cannot be excluded. In the males of these species, the nipple anlagen are programmed during fetal development by androgens to regress, leading to no visible nipples in males postnatally, while female rats and mice exhibit nipples. This AOP only contains empirical evidence for the applicability to male rats, but the AOP is considered equally applicable to male mice as these also normally exhibit nipple regression stimulated by androgens. Moreover, the AOP is relevant for other taxa, including humans, as NR in male rodents indicates a reduction in fetal masculinization. NR is therefore included as a mandatory endpoint in multiple OECD Test Guideline studies for developmental and reproductive toxicity and is considered applicable as an adverse outcome to set NOAELs and LOAELs of substances in human health risk assessments.

Essentiality of the key events:
Event | Evidence | Uncertainties and inconsistencies
KE-2298 Decreased, intratesticular testosterone (ITT) levels MODERATE: Testis is the primary organ in males for testosterone synthesis and is required for serum testosterone. Studies with exposure to phthalates show reduced ITT levels and increased nipple retention. | Biological plausibility provides strong support for the essentiality of this event, as the testes are the primary testosterone producing organs in male mammals and testosterone is a ligand of the AR and a main driver for normal regression of nipple anlagen in male offspring (Goldman et al., 1976). Indirect evidence of impact of decreased ITT (KE-2298) on decreased circulating T (KE-1690) • Castrated males have significantly reduced serum T. Although at different life stage, it is highly likely same relationship exists in fetal males, with loss of testosterone from testis resulting in loss of circulating testosterone. Indirect evidence of impact of decreased ITT (KE-2298) on increased nipple retention (AO-1786): • Numerous rat studies evidence a relationship between reduced intratesticular testosterone levels caused by exposure to phthalates and increased nipple retention in male offspring (see empirical evidence table in KER-3487). |
KE-1690 Decreased, circulating testosterone (CT) levels MODERATE: CT is substrate for DHT production, also locally, and numerous studies have shown strong relationships between reduced CT and increased nipple retention. | Biological plausibility provides strong support for the essentiality of this event. Testosterone is an AR ligand and a main driver for regression of nipple anlagen in male offspring (Goldman et al., 1976), as well as a substrate for local production of DHT (Imperato-McGinley J et al., 1986). Indirect evidence of the impact of decreased CT (KE-1690) on AR activity in vitro: • Increasing concentrations of testosterone lead to increasing AR activation in vitro (U. S. EPA, 2018) (see also KER-2131). Indirect evidence of impact of decreased CT (KE-1690) on increased nipple retention (AO-1786): • Exposure to the phthalates DEHP and DBP during prenatal development in rats results in reduced fetal testosterone levels and increased nipple retention in male offspring. Literature review on the relationship has judged the link to be strongly evidenced (See empirical evidence in KER-3348). Indirect evidence of the impact of decreased CT (KE-1690) on increased nipple retention (AO-1786): • Nipple formation is inhibited in female rat fetuses exposed to testosterone during gestation (Goldman et al., 1976). | Inconsistencies in indirect evidence of impact on the AO: • Some inconsistencies were observed in the empirical evidence regarding increased nipple retention in male pups after in utero exposure to DEHP. However, all inconsistencies could be explained by differences in exposure doses and statistical power (See empirical evidence in KER-3348)
KE-1614 Decreased, AR activation HIGH: There is experimental evidence from mutant mice insensitive to androgens showing that the AR is essential for nipple retention in male offspring. There is also evidence from exposure studies in animals that substances antagonizing AR induce nipple retention in male pups. | Biological plausibility provides strong support for the essentiality of this event, as AR activation is critical for normal regression of nipple anlagen in male embryos. Indirect evidence of the impact of decreased AR activation (KE-1614) on altered gene transcription by AR (KE-286): • Exposure to known anti-androgenic chemicals induces a changed gene expression pattern, e.g. in neonatal pig ovaries (Knapczyk-Stwora et al., 2019). Direct evidence of the impact of decreased AR activation (KE-1614) on altered gene transcription by AR (KE-286): • Male AR KO mice have altered gene expression pattern in a broad range of organs (refer to KER-2124). Indirect evidence of impact of decreased AR activation (KE-1614) on increased nipple retention (AO-1786): • Rat in vivo exposure to vinclozolin, procymidone and flutamide, which are known AR antagonists, leads to increased nipple retention in offspring (see KER-3348). Direct evidence of impact of decreased AR activation (KE-1614) on increased nipple retention (AO-1786): • Male Tfm mutant mice, which are insensitive to androgens and believed to be so due to a nonfunctional androgen receptor, present with retained nipples (Kratochwil & Schwartz, 1976) |
KE-286 Altered, trans. of genes by AR LOW: Strongest support for essentiality comes from biological plausibility. However, exact transcriptional effects and causality remain to be fully characterized. | Biological plausibility provides support for the essentiality of this event. AR is a nuclear receptor and transcription factor regulating transcription of genes, and androgens, acting through AR, are essential for normal regression of nipple anlagen in male fetuses. | There are currently no AR-responsive genes proven to be causally involved in nipple retention, and it is known that AR can also signal through non-genomic actions (Leung & Sadar, 2017).
Event | Direct evidence | Indirect evidence | Contradictory evidence | Overall essentiality assessment
KE-2298 | | *** | | Moderate
KE-1690 | | *** | | Moderate
KE-1614 | *** | *** | | High
KE-286 | | | | Low (biological plausibility)
*Low level of evidence (some support for essentiality), ** Intermediate level of evidence (evidence for impact on one or more downstream KEs), ***High level of evidence (evidence for impact on AO).

Weight of evidence:
Confidence in KER-3486 is considered moderate due to the limited empirical evidence available. The confidence in each of the remaining KERs comprising the AOP is judged as high, with both high biological plausibility and high confidence in empirical evidence. The mechanistic link between KE-286 (‘altered, transcription of genes by AR’) and AO-1786 (‘increase, nipple retention’) is not established, but given the high confidence in the KERs, the overall confidence in the AOP is judged as high.
KER | Biological Plausibility | Empirical Evidence | Rationale
KER-3448 Decrease, intratesticular testosterone levels leads to a decrease, circulating testosterone levels | High | High (canonical) | It is well established that testes are the primary testosterone-producing organs in male mammals. In vivo studies have shown that exposure to substances that lower intratesticular testosterone also lowers circulating testosterone levels (Svingen et al., 2025).
KER-2131 Decrease, circulating testosterone levels leads to decrease, AR activation | High | High (canonical) | It is well established that testosterone activates the AR. Direct evidence for this KER is not possible since KE 1614 can currently not be measured and is considered an in vivo effect. Indirect evidence using proxy read-outs of AR activation, either in vitro or in vivo strongly supports the relationship (Draskau et al., 2024)
KER-2124 Decrease, AR activation leads to altered, transcription of genes by AR | High | High (canonical) | It is well established that the AR regulates gene transcription. In vivo animal studies and human genomic profiling show tissue-specific changes to gene expression upon disruption of AR (Draskau et al., 2024).
KER-3487 Decrease, intratesticular testosterone leads to an increase, nipple retention | High | High | It is well established that testicular testosterone is one of the primary androgens responsible for the regression of nipple anlagen in male rodent fetuses In vivo animal studies support that reductions in fetal testicular testosterone can cause NR in male offspring. Temporal concordance is generally supported, while dose concordance is more weakly suggested.
KER-3486 Decrease, circulating testosterone levels leads to increase, nipple retention | High | Moderate | It is well established that testosterone is one of the primary androgens responsible for the regression of nipple anlagen in male rodent fetuses Two in vivo rat toxicity studies support the relationship and temporal concordance of the KER. Dose concordance is not informed.
KER-3348 Decrease, AR activation leads to increase, nipple retention | High | High | It is well established that activation of AR regression of nipple anlagen in males. The empirical evidence includes numerous in vivo toxicity studies showing that decreased AR activation leads to increased NR in male offspring, with few inconsistencies. Empirical evidence combined with theoretical considerations provide some support for dose, temporal, and incidence concordance for the KER, although this evidence is weak and indirect. It should be recognized that the upstream KE-1614 cannot currently be measured directly (in vivo). Instead, empirical evidence was therefore collected for substances known to affect upstream events. This limitation is not considered to lower the strength of the evidence in this case.

Known modulating factors:
Modulating factor (MF) | Influence or Outcome | KER(s) involved
Genotype | Extended CAG repeat length in AR is associated with reduced AR activity (Chamberlain et al., 1994; Tut et al., 1997). This MF could initiate the AOP at lower stressor doses. | KER 2131, KER 2124, KER 3348
Rat strain | Long-Evans Hooded rat is less sensitive to NR than the Sprague-Dawley rat (Wolf et al., 1999; You L et al., 1998). Thus, the effects on AO at certain stressor doses may vary between strains | KER 3487, KER 3486, KER 3348
Adrenal species difference | Adrenal glands can supply weak androgen precursors, contributing to circulating androgen levels, although not substituting for testicular testosterone in masculinization processes. The magnitude and mechanism of adrenal androgen synthesis is also species dependent (Olson & Ristau, 2025; Pihlajoki et al., 2015). | KER-3448

Quantitative considerations:
The quantitative understanding of this AOP is judged as low.
A model for phthalate-induced malformations has been developed which aims to predict the degree of NR related to a phthalate’s reduction in ex vivo testosterone production. The model predicted that a 40% reduction in testosterone levels would induce NR in male rats, with increasing number of nipples as testosterone levels decrease (Gray et al., 2024).

Potential applications:
The AOP supports the regulatory application of NR as a measure of endocrine disruption relevant for human health and the use of NR as an indicator of anti-androgenicity in environmentally relevant species.
NR is a mandatory endpoint in multiple OECD test guidelines, including TG 443 (extended one-generation reproductive toxicity study) and TGs 421/422 (reproductive toxicity screening studies) (OECD 2025a; OECD 2025b; OECD 2025c). NR can contribute to establishing a No Observed Adverse Effect Level (NOAEL), as outlined in OECD guidance documents No. 43 and 151 (OECD 2008; OECD 2013). The ability to derive a NOAEL for increased NR in male rodent offspring, which can serve as a point of departure for determining human safety thresholds, underscores the regulatory significance of this AOP.
The AOP also holds utility for informing on anti-androgenicity more generally, as this modality is highly relevant across mammalian species (Schwartz et al., 2021).

References:
Chamberlain, N. L., Driver, E. D., & Miesfeld, R. L. (1994). The length and location of CAG trinucleotide repeats in the androgen receptor N-terminal domain affect transactivation function. Nucleic Acids Research, 22(15), 3181–3186. https://doi.org/10.1093/nar/22.15.3181
Coviello, A. D., Bremner, W. J., Matsumoto, A. M., Herbst, K. L., Amory, J. K., Anawalt, B. D., Yan, X., Brown, T. R., Wright, W. W., Zirkin, B. R., & Jarow, J. P. (2004). Intratesticular Testosterone Concentrations Comparable With Serum Levels Are Not Sufficient to Maintain Normal Sperm Production in Men Receiving a Hormonal Contraceptive Regimen. Journal of Andrology, 25(6), 931–938. https://doi.org/10.1002/j.1939-4640.2004.tb03164.x
Draskau, M. K., Rosenmai, A. K., Bouftas, N., Johansson, H. K. L., Panagiotou, E. M., Holmer, M. L., Elmelund, E., Zilliacus, J., Beronius, A., Damdimopoulou, P., van Duursen, M., & Svingen, T. (2024). AOP Report: An Upstream Network for Reduced Androgen Signaling Leading to Altered Gene Expression of Androgen Receptor–Responsive Genes in Target Tissues. Environmental Toxicology and Chemistry, 43(11), 2329–2337. https://doi.org/10.1002/etc.5972
Gray, L. E. J., Lambright, C. S., Evans, N., Ford, J., & Conley, J. M. (2024). Using targeted fetal rat testis genomic and endocrine alterations to predict the effects of a phthalate mixture on the male reproductive tract. Current Research in Toxicology, 7, 100180. https://doi.org/10.1016/j.crtox.2024.100180
Goldman AS, Shapiro B, & Neumann F. (1976). Role of testosterone and its metabolites in the differentiation of the mammary gland in rats. Endocrinology, 99(6), 1490–1495. https://doi.org/10.1210/endo-99-6-1490
Holmer, M. L., Zilliacus, J., Draskau, M. K., Hlisníková, H., Beronius, A., & Svingen, T. (2024). Methodology for developing data-rich Key Event Relationships for Adverse Outcome Pathways exemplified by linking decreased androgen receptor activity with decreased anogenital distance. Reproductive Toxicology, 128, 108662. https://doi.org/10.1016/j.reprotox.2024.108662
Imperato-McGinley J, Binienda Z, Gedney J, & Vaughan ED Jr. (1986). Nipple differentiation in fetal male rats treated with an inhibitor of the enzyme 5 alpha-reductase: definition of a selective role for dihydrotestosterone. Endocrinology, 118(1), 132–137. https://doi.org/10.1210/endo-118-1-132
Knapczyk-Stwora, K., Nynca, A., Ciereszko, R. E., Paukszto, L., Jastrzebski, J. P., Czaja, E., Witek, P., Koziorowski, M., & Slomczynska, M. (2019). Flutamide-induced alterations in transcriptional profiling of neonatal porcine ovaries. Journal of Animal Science and Biotechnology, 10(1), 35. https://doi.org/10.1186/s40104-019-0340-y
Kratochwil, K., & Schwartz, P. (1976). Tissue interaction in androgen response of embryonic mammary rudiment of mouse: identification of target tissue for testosterone. Proceedings of the National Academy of Sciences, 73(11), 4041–4044. https://doi.org/10.1073/pnas.73.11.4041
Leung, J. K., & Sadar, M. D. (2017). Non-Genomic Actions of the Androgen Receptor in Prostate Cancer. Frontiers in Endocrinology, 8. https://doi.org/10.3389/fendo.2017.00002
Miller, W. L., & Auchus, R. J. (2011). The Molecular Biology, Biochemistry, and Physiology of Human Steroidogenesis and Its Disorders. Endocrine Reviews, 32(1), 81–151. https://doi.org/10.1210/er.2010-0013
OECD (2008), Guidance Document on Mammalian Reproductive Toxicity Testing and Assessment, OECD Series on Testing and Assessment, No. 43, OECD Publishing, Paris, https://doi.org/10.1787/d2631d22-en.
OECD (2013), Guidance Document Supporting OECD Test Guideline 443 on the Extended One-Generational Reproductive Toxicity Test, OECD Series on Testing and Assessment, No. 151, OECD Publishing, Paris, ENV/JM/MONO(2013)10
OECD. (2025a). Test No. 421: Reproduction/Developmental Toxicity Screening Test. https://doi.org/10.1787/9789264264380-en
OECD. (2025b). Test No. 422: Combined Repeated Dose Toxicity Study with the Reproduction/Developmental Toxicity Screening Test. https://doi.org/10.1787/9789264264403-en
OECD. (2025c). Test No. 443: Extended One-Generation Reproductive Toxicity Study. https://doi.org/10.1787/9789264185371-en
Olson, P., & Ristau, B. T. (2025). Review of Adrenal Androgen Synthesis, Hypersecretion, and Blockade. Urologic Clinics of North America, 52(2), 217–227. https://doi.org/10.1016/j.ucl.2025.01.004
Pihlajoki, M., Dörner, J., Cochran, R. S., Heikinheimo, M., & Wilson, D. B. (2015). Adrenocortical Zonation, Renewal, and Remodeling. Frontiers in Endocrinology, 6. https://doi.org/10.3389/fendo.2015.00027
Pedersen, E. B., Christiansen, S., & Svingen, T. (2022). AOP key event relationship report: Linking androgen receptor antagonism with nipple retention. In Current Research in Toxicology (Vol. 3). Elsevier B.V. https://doi.org/10.1016/j.crtox.2022.100085
Schwartz, C. L., Christiansen, S., Hass, U., Ramhøj, L., Axelstad, M., Löbl, N. M., & Svingen, T. (2021). On the Use and Interpretation of Areola/Nipple Retention as a Biomarker for Anti-androgenic Effects in Rat Toxicity Studies. In Frontiers in Toxicology (Vol. 3). Frontiers Media S.A. https://doi.org/10.3389/ftox.2021.730752
Svingen, T., Villeneuve, D. L., Knapen, D., Panagiotou, E. M., Draskau, M. K., Damdimopoulou, P., & O’Brien, J. M. (2021). A Pragmatic Approach to Adverse Outcome Pathway Development and Evaluation. Toxicological Sciences, 184(2), 183–190. https://doi.org/10.1093/toxsci/kfab113
Svingen T, Elmelund E, Holmer ML, Bindel AO, Holbech H, Draskau MK. AOP report: Adverse Outcome Pathway Network for Developmental Androgen Signalling-Inhibition Leading to Short Anogenital Distance in Male Offspring. Environ Toxicol Chem. 2025 Sep 1:vgaf221. doi: 10.1093/etojnl/vgaf221. Epub ahead of print. PMID: 40888748.
Tut, T. G., Ghadessy, F. J., Trifiro, M. A., Pinsky, L., & Yong, E. L. (1997). Long Polyglutamine Tracts in the Androgen Receptor Are Associated with Reduced Trans -Activation, Impaired Sperm Production, and Male Infertility 1. The Journal of Clinical Endocrinology & Metabolism, 82(11), 3777–3782. https://doi.org/10.1210/jcem.82.11.4385
U. S. EPA. (2018, October). ToxCast & Tox21 AR agonism of testosterone. https://www.epa.gov/comptox-tools/exploring-toxcast-data
Wolf, C., Lambright, C., Mann, P., Price, M., Cooper, R. L., Ostby, J., & Earl Gray, L. J. (1999). Administration of potentially antiandrogenic pesticides (procymidone, linuron, iprodione, chlozolinate, p,p-DDE, and ketoconazole) and toxic substances (dibutyl-and diethylhexyl phthalate, PCB 169, and ethane dimethane sulphonate) during sexual differentiation produces diverse profiles of reproductive malformations in the male rat. Toxicology and Industrial Health, 15, 94–118. www.stockton-press.co.uk
You L, Casanova M, Archibeque-Engle S, Sar M, Fan LQ, & Heck HA. (1998). Impaired male sexual development in perinatal Sprague-Dawley and Long-Evans hooded rats exposed in utero and lactationally to p,p’-DDE. Toxicological Sciences : An Official Journal of the Society of Toxicology, 45(2), 162–173. https://doi.org/10.1093/toxsci/45.2.162